Pathway figure: MicroRNA Regulation of T Helper Cell Differentiation and Plasticity
Paper: MicroRNA Regulation of T Helper Cell Differentiation and Plasticity. Dirk Baumjohann, et al. Nat Rev Immunol. ;13(9):666-678. PMC3980848, Figure 1
Possible Homo sapiens genes, matched automatically to the figure's text: DUSP6, DUSP5, TRAF6, PTPN22, SOCS1, MTOR, DROSHA, TEF, DGCR8, PTEN, AGO2, IFNG, IL2RB, PRDM1, FOXO1

Caption: a | MicroRNAs are important regulators of effector T cell differentiation, including T cell activation, acquisition of effector functions such as cytokine production, and T cell proliferation (top panel). Genetic ablation of key molecules of the miRNA biogenesis pathway in CD4+ T cells underlines the importance of miRNAs for these processes (lower panel). Activation of microRNA-deficient CD4+ T cells results in increased and aberrant cytokine production, reduced cell proliferation. b | Mechanistic overview illustrating miRNA participation in regulatory networks that control T cell activation, expansion, and effector cell differentiation. Note that specific miRNAs are both regulated targets and upstream regulators of signaling pathways that govern T cell behavior. Selected miRNA target genes are indicated. TEFF, effector T cell; Tnaive, naïve T cell.
